Zinc metalloproteinase/disintegrin (UniProt P30403, HMDBP14152)

Organism: Calloselasma rhodostoma
EC: 3.4.24.-
Specific function: impairs hemostasis in the envenomed animal.inhibit platelet aggregation induced by ADP, thrombin, platelet-activating factor and collagen. Acts by inhibiting fibrinogen interaction with platelet receptors alpha-IIb/beta-3 (ITGA2B/ITGB3).
Domains: Pep_M12B_propep (PF01562), Reprolysin (PF01421), Disintegrin (PF00200)

Associated metabolites:
Rhodostomin

Gene Ontology:
Cellular component: extracellular region
Molecular function: metal ion binding; metalloendopeptidase activity; toxin activity

References:
PMID 7916635, PMID 1755841, PMID 7916592, PMID 8561498, PMID 2236100, PMID 2320569, PMID 1862345, PMID 1734953